FAN1 (FANCD2/FANCI-associated nuclease 1)
Signalling relations curated in SPIKE. Organism: Homo sapiens.

Upstream: FANCD2 activates (+) FAN1 by physical interaction [Kitao 2011, PMID 21331524] [MacKay 2010, PMID 20603015]
Downstream: FAN1 activates (+) DSB [Kee 2010, PMID 20713514]
Interacts with: MLH1 [PMID 17148452]; PMS2 [PMID 17148452]